Glycan: 3'-isoLM1
KEGG glycan G00047
Also called: IV3-a-Neu5Ac-Lc4Cer; sLc4Cer; (Gal)2 (Glc)1 (GlcNAc)1 (Neu5Ac)1 (Cer)1

[Properties]
* Mass: 980.9 (Cer)
* Composition: (Gal)2 (Glc)1 (GlcNAc)1 (Neu5Ac)1 (Cer)1

[Pathways]
* Glycosphingolipid biosynthesis - lacto and neolacto series (map00601)
* Metabolic pathways (map01100)

[Networks]
* Blood group carbohydrate antigen biosynthesis (nt06035)

[Classification]
* Lipids > SP  Sphingolipids > SP06 Acidic glycosphingolipids > SP0601 Gangliosides
* Glycan epitopes [br08111.html]

[Comment]
* Same as: C22483

[References]
* Holmes EH et al. Synthesis of type 1 and 2 lacto series glycolipid antigens in human colonic adenocarcinoma and derived cell lines is due to activation of a normally unexpressed beta 1----3N-acetylglucosaminyltransferase. J Biol Chem 262:15649-58 (1987) PMID:2960671
* Ideo H et al. Galectin-4 binds to sulfated glycosphingolipids and carcinoembryonic antigen in patches on the cell surface of human colon adenocarcinoma cells. J Biol Chem 280:4730-7 (2005) PMID:15546874
